twi (twist) (part 2 of 2)
Drosophila melanogaster, DroID transcription factor to gene interactions

Targets from modENCODE-24-JAN-11, continued:
epsilonCOP Erasp eRF1 eRF3 ergic53 Erk7 erm Ero1L ERp44 ERp60 ERR esn Esp Etl1 eve ewg ex exex exu ey eya f Fa2h fab1 Fad2
Fadd Faf2 Fak fal FAM21 fand Fas2 Fas3 FASN1 Fatp3 fax FBgn0000054 FBgn0000409 FBgn0000497 FBgn0000556 FBgn0001974 FBgn0001981 FBgn0002607 FBgn0003328 FBgn0003732 FBgn0003887 FBgn0003888 FBgn0004009 FBgn0004364 FBgn0005592
FBgn0005630 FBgn0011241 FBgn0011571 FBgn0013984 FBgn0014002 FBgn0015324 FBgn0015393 FBgn0015541 FBgn0016700 FBgn0019886 FBgn0019947 FBgn0019948 FBgn0021818 FBgn0024977 FBgn0025806 FBgn0026370 FBgn0026753 FBgn0027885 FBgn0028336 FBgn0028519 FBgn0028665 FBgn0029128 FBgn0029173 FBgn0029899 FBgn0030170
FBgn0031821 FBgn0031842 FBgn0032359 FBgn0032915 FBgn0033059 FBgn0033342 FBgn0033359 FBgn0033465 FBgn0033466 FBgn0034133 FBgn0034496 FBgn0034967 FBgn0035195 FBgn0035416 FBgn0035707 FBgn0035987 FBgn0036546 FBgn0036615 FBgn0036998 FBgn0036999 FBgn0037010 FBgn0037636 FBgn0037645 FBgn0038035 FBgn0038052
FBgn0038220 FBgn0038341 FBgn0038421 FBgn0038639 FBgn0038891 FBgn0041203 FBgn0042650 FBgn0050034 FBgn0050118 FBgn0050497 FBgn0051713 FBgn0052226 FBgn0053139 FBgn0086899 FBgn0086901 FBgn0250876 FBgn0259234 FBgn0259247 FBgn0259704 FBgn0259705 FBgn0259979 FBgn0260441 FBgn0260460 FBgn0261241 FBgn0261606
FBgn0261613 FBgn0261882 FBgn0262511 FBgn0262735 FBgn0265434 FBgn0265988 FBgn0266421 FBgn0267727 FBgn0267912 fbl Fbl6 Fbw5 Fbxl7 FBXO11 Fbxo42 fd102C fd19B fd96Ca fd96Cb Fem-1 Fen1 fend FER Fer1HCH Fer2LCH
Fer3 fh Fib Fili Fim Fip1 firl fit Fit1 Fit2 Fitm fj Fkbp39 fkh fl(2)d Flad1 flfl fliI fln Flo1 Flo2 flw Fmr1 fmt fne
fog foi for FoxK FoxL1 FoxP Fpgs1 Fpps fra frac fray frc frj Frl frma Frmd5 fru fry fs(1)h fs(1)K10 fs(1)M3 fs(1)N fs(1)Yb Fs(2)Ket fsd
Fsn ftz fu FucT6 FucTA FucTB Fum3 Fur1 Fur2 fus fwd fwe fws fy fz fz2 fz4 fzo fzr fzy g G6P Gadd45 Gale galla-1
Galphai Galphaq Galphas Galt GalT1 Gapvd1 Gar1 Gart Gas8 GATAd GatC gb Gba1b Gbeta13F Gbeta76C Gbs-76A GC1 gcl Gclc Gclm gcm gcm2 Gcn2 gd Gdh
Gdi gdl gdl-ORF39 GEFmeso gek geko gem Gen Gfat2 Gga Ggamma1 ghi gig GIIIspla2 GILT2 GILT3 gish Git gkt GlcAT-P GlcAT-S GlcT Gld Glg1 Gli
GlnRS glo Glo1 GluProRS GluRIIC GluRS-m Glut1 Glut4EF GlyRS Glys Gmap Gmppa Gmppb gNacalpha Gnpat Gnptab goe gogo Golgin104 Golgin245 Golgin97 Gp150 Gp210 Gp93 Gpat4
Gpdh1 GPHR gpp Gprk2 gprs Gr22f Gr39a Gr59e Gr59f Gr66a Gr93a Gr97a Graf Grasp65 grh grim Grip Grip128 Grip71 Grip75 Grip91 Grl40a grn grnd gro
grp Grp170 Grx3 Grx5 gsb gsb-n Gsc GstD11 GstD5 GstE14 GstO1 GstT4 gt gudu GV1 gw gwl GXIVsPLA2 Gyc76C Gyc89Db gzl H15 H2.0 Hacd1 Hacl
halo ham Hand hang hb hbn HBS1 HDAC1 HDAC4 HDAC6 Hdc hdly hdm heca Hecw Hel25E Hem HemK2 heph Herp Hers hfp hh Hibch hid
hig Him Hinfp HINT1 HipHop Hipk Hira His2Av His3.3A His3.3B His4r HisRS HisT hiw hkb HLH3B HLH4C HLH54F Hmbs Hmgcl Hmgcr HmgD Hmgs HmgZ Hmr
Hmt4-20 Hmu Hmx hng2 hng3 HnRNP-K homer hook hop how HP1D3csd Hph hppy HPS1 HPS4 Hr39 Hr4 Hr83 Hrb27C Hrb87F Hrb98DE Hrd3 hrg hrm hry
Hs2st Hs3st-A Hs3st-B Hs6st Hsc70-1 Hsc70-3 Hsc70-4 Hsc70-5 Hsepi Hsf Hsp110 Hsp23 Hsp60A Hsp67Ba Hsp83 hth htk htl HtrA2 hts hubl Hus1-like HUWE1 hyd Hydr1
Hydr2 hydra Hyls1 hyx I-2 Ibf1 Ibf2 ICA69 Ice1 ics Ide Idh3a Idh3g Idi if ifc Ifrd1 IFT46 IKKbeta IKKepsilon IleRS Ilp3 Ilp4 Ilp6 imd
ImpE1 ImpE2 ImpE3 ImpL2 in inaE Incenp ind indra Indy Ing3 Ing5 Ino80 Inos INPP5E insb insc insv IntS12 IntS2 IntS4 IntS6 IntS8 inv Invadolysin
Inx2 Inx3 Inx7 IP3K1 Ip6k IPIP Ipk1 Ipo9 Ipp Ir48c Ir60b Ir68a Ire1 Iru ItgaPS5 Itgbn ITP Itpr janA jar Jarid2 Jasper jb jbug jeb
Jhbp13 Jhbp14 Jhbp2 Jhbp6 Jhe Jhedup JhI-21 jigr1 JIL-1 jing JMJD4 JMJD6 jp jtb JTBR Jupiter jvl Kah Kank Kap-alpha1 Kap-alpha3 Kap3 Karybeta3 Kat60 kat80
kay Kaz1-ORFA Kaz1-ORFB kcc KdelR Kdm3 Kdm5 kdn Keap1 kek1 kek5 kel kermit Khc-73 kibra kipf kirre kis klar Klf15 klg Klp10A Klp31E Klp3A Klp59C
Klp98A klu kmr kni knrl ko kon KP78a Kpc1 Kpc2 Kr Kr-h1 kra kri Krn KrT95D krz ksh kst Ktl ktub Ku80 kuk kuz kz
l(1)10Bb l(1)G0004 l(1)G0020 l(1)G0289 l(1)G0320 l(1)sc l(2)34Fd l(2)dtl l(2)gd1 l(2)k01209 l(2)k05819 l(2)k09022 l(2)k09913 l(2)k10201 l(2)k14505 l(2)SH0834 l(3)04053 l(3)05822 l(3)07882 l(3)73Ah l(3)76BDm l(3)87Df l(3)L1231 l(3)mbt l(3)neo38
L2HGDH La lab Lac lace Lam lama Lamp1 Lamtor2 Lamtor3 LanA LanB1 LanB2 lap Lapsyn Lar larp Larp4B Larp7 Las Lasp lawc laza lbe Ldaf1
ldd Ldh lds Ldsdh1 Leash lectin-21Cb lectin-22C Lerp LeuRS-m lft Lgr3 Lgr4 lig lili lilli Lim1 Lim3 Lime lin lin-28 lin-52 link Lint-1 Liprin-alpha Liprin-beta
Lis-1 Lk6 LManII lmd Lmpt lms Lmx1a lncRNA:CR13130 lncRNA:CR30055 lncRNA:CR31386 lncRNA:CR32027 lncRNA:CR32111 lncRNA:CR32368 lncRNA:CR32582 lncRNA:CR34044 lncRNA:CR34052 lncRNA:CR42862 lncRNA:CR9162 Lnk loaf lobo loco loh lolal loqs
lost lov LPCAT Lpin lqfR Lrch Lrpprc2 LSm3 LSm7 ltl Ltn1 LTV1 luna lva LysRS m-cup M1BP M6 Mabi mAChR-A mAcon1 Mad Mad1 Madm mael
MAGE Magi mago MagR magu mahe mam MAN1 Manf MAPk-Ak2 Mapmodulin Marf mars mas mask mat Mat89Ba mats Mau2 mav Max mbc MBD-like mbf1 mbm
Mbs mbt Mccc1 Mccc2 Mcm10 Mcm2 Mcm5 Mcm6 Mcm7 Mco1 Mco4 Mcr Mdh1 Mdr49 me31B Med MED16 MED19 MED25 MED26 MED27 MED31 MED6 MED7 MED8
MED9 Mef2 mEFTs mEFTu1 Megf8 mei-P26 mei-S332 mei-W68 Meics Mekk1 melt Meltrin Membrin Men Men-b MEP-1 Mes2 mesh MESK2 meso18E MESR3 MESR4 MESR6 Met Mettl3
Mettl5 mew mex1 mfas mfrn MFS14 MFS15 MFS16 MFS18 Mgat2 Mgat3 Mgat4a mgl Mhcl mi Mi-2 mib1 mib2 Mic26-27 Mical MICAL-like MICU1 mid Mid1 mIF3
Miga mino mio mip120 mip130 mip40 miple1 miple2 Mipp2 mir-1 mir-ban mira Miro mirr mkg-p Mkp MKP-4 Mkrn1 Mlc-c mld mldr MME1 Mms19 mms4 mmy
mnb mnd Mnn1 Mnr Mob2 Mob4 Moca-cyp Mocs2B mod mod(mdg4) Moe mof moi Mondo mor mora morgue Mpc1 Mppe mRF1 MrgBP mrj Mrm2 mrn MRP
Mrp4 mRpL1 mRpL11 mRpL13 mRpL14 mRpL16 mRpL17 mRpL18 mRpL2 mRpL21 mRpL22 mRpL27 mRpL3 mRpL30 mRpL32 mRpL34 mRpL36 mRpL39 mRpL4 mRpL40 mRpL41 mRpL42 mRpL43 mRpL45 mRpL47
mRpL48 mRpL49 mRpL51 mRpL53 mRpL54 mRpL55 mRpS10 mRpS11 mRpS14 mRpS16 mRpS17 mRpS18B mRpS18C mRpS21 mRpS24 mRpS25 mRpS28 mRpS30 mRpS6 mRpS7 mRRF2 mrt ms(3)K81 msb1l msi
msk msl-2 msl-3 msn msps MsrA mst Mt2 MTA1-like Mtap mtd mtDNA-helicase mTerf3 MTF-1 mtgo mth mthl1 mthl14 mthl5 mtm Mtp MTPAP Mtpbeta Mtr3 Mtr4
mts mtt mtTFB2 mu2 mub mud Mul1 Mulk mura mus201 mus304 mus81 mute Muted Mvb12 Mvd Mvl mxc mxt Mybbp1A Myc myo Myo10A Myo31DF MYPT-75D
mys Mys45A Myt1 N na Naa15-16 Naa20A Naa30A Naa80 nab Nacalpha nAChRalpha7 nAChRbeta2 nAChRbeta3 Nadk1a Nak Nap1 Nasp NAT1 nau Nazo Nbr NC2alpha NC2beta Nca
ncd nclb ncm Ncoa6 Nct ND-15 ND-18 ND-19 ND-20L ND-42 ND-51 ND-51L2 ND-75 ND-ACP ND-ASHI ND-B15 ND-B17 ND-B17.2 ND-B18 ND-MNLL ND-MWFE ND-PDSW Ndf Ndfip Ndg
NdufA3 NdufV3 neb Nedd4 Nedd8 nej Nek2 Nelf-A Nelf-E Nemp nenya Nep1 Nep3 Nepl12 Nepl7 nerfin-1 nero nesd net NetA NetB Neu2 neur Nf-YB Nf-YC
Nf1 NFAT Nhe1 Nhe2 Nhe3 NHP2 nht Nil NimC3 NimC4 Nin Nipsnap nito NK7.1 nkd Nle Nlp Nmd3 Nmda1 Nmdmc nmdyn-D6 Nmnat nmo Nnf1a Nnp-1
Noa36 noc Noc2 Noc3 nocte noi Non1 nonC Nop10 Nop17l nop5 Nop56 Nop60B Nopp140 not Not1 Notum Nox NP15.6 Npc1a Npc2d Nph Nplp1 Nprl3 Nrk
nrm Nrt nrv2 Nrx-IV Ns1 Ns2 Ns3 Ns4 NSD Nse4 nsl1 nst Nsun2 Nt5a Nt5c Ntan1 Ntf-2 NTPase Nuak nub Nubp2 NUCB1 nudE nuf Nufip
nullo numb Nup133 Nup153 Nup154 Nup160 Nup188 Nup205 Nup214 Nup35 Nup37 Nup44A Nup50 Nup58 Nup62 Nup75 Nup93-1 Nup98-96 nvy nwk Nxf3 oaf Oamb Oatp30B Oatp58Dc
Oatp74D Obp46a Obp51a Obp69a Obp99a Obp99d obst-A oc Ocho ocm Oda odd OdsH Oga Ogg1 ogre olf413 Oli onecut opa Optix Or42a Or42b Or43b Or46a
Or82a Or85f Or88a Orai orb Orcokinin Orct2 org-1 orion ORMDL Orp8 Os-C osa Osbp Oscillin Oseg6 Osi12 Osi17 Osi3 Ost48 otk otk2 OtopLa otp ouib
out ova ovo ox oxt oys p p115 p130CAS p23 p38a p38c p47 P5cr-2 pAbp Pabp2 pad Paf-AHalpha Paics Paip2 Pak Pak3 Pal2 pall pan
PAN2 PAN3 Panx papi par-1 par-6 Paris park parvin pasi1 Pask Pat1 path Patj Patronin Patsas Pax pb pbl Pbp49 Pbp95 Pc PCB Pcf11 Pcif1
Pcl pcm PCNA pcs pcx Pcyt1 Pde8 pdgy Pdhb Pdk Pdk1 pdm2 Pdp Pdp1 Pdrg1 pds5 Pdss2 Pdxk PDZ-GEF pea peb Pef PEK pelo peng
Pep Pepck1 Pepck2 Peritrophin-A pes Pex10 Pex11ab Pex11c Pex13 Pex19 Pex3 Pez Pfdn1 Pfdn6 Pfk Pfrx Pgant5 Pgant6 Pgant9 PGAP1 PGAP2 PGAP3 PGAP5 Pgd Pgi
Pglym78 Pgm1 Pgm2a PGRP-LD PGS1 ph-d ph-p PH4alphaEFB Phax Phk-3 PhKgamma pho phol phr Phs phtf phtm phu Phyhd1 phyl Pi3K59F Pi3K68D pico Picot Piezo
Pif1 PIG-A PIG-B PIG-K PIG-M PIG-N PIG-P PIG-T PIG-U pigs Pih1D1 Pink1 Pino pins pio pit pita Pits Pitslre pk Pka-C1 Pka-C2 Pka-C3 Pka-R2 pkaap
Pkc53E Pkc98E pkm Pkn Plc21C Pldn PlexA pll plu plx PMCA Pmi Pmm2 pn PNKP PNPase pnr pns pnt pnut PNUTS pod1 Pof PolA2 PolD1
PolE1 PolE4 PolG2 PolH polo Polr1A Polr1B Polr1D Polr1E Polr1F Polr1H Polr2A Polr2C Polr2E Polr2H Polr2J Polr3C Polr3D Polr3F Polr3H PolrMT PolZ2 pont Pop1 Pop4
porin POSH Poxm Poxn Pp1-87B Pp1alpha-96A Pp2A-29B Pp2B-14D Pp2C1 Pp4-19C Ppa ppan Ppat-Dpck Ppcdc Ppcs PpD3 ppk29 ppk8 Ppn PpN58A PPP1R15 PPP4R2r Ppt1 pr Prat
PrBP prd prel prim Prim1 PRL-1 Prm pros Prosalpha2 Prosalpha4 Prosalpha4T1 Prosalpha6 Prosalpha7 Prosap Prosbeta1 Prosbeta2 Prosbeta3 Prosbeta5 Prp3 Prp39 Prp40 prt Prtl99C prtp Prx3
Prx5 Prx6b Prx6c ps Psa Psc Psf1 Psf2 Psf3 PsGEF PSMG1 psq pst ptc Pten pths Ptip Ptp10D Ptp4E Ptp61F Ptp69D Ptp99A Ptpmeg Ptpmeg2 PTPMT1
Ptr Ptx1 puc puf pum Pur-alpha Pura Pus1 Pus10 put Pvf3 PVRAP px pxb Pxn pyd pyd3 pygo PyK Pym pyr pzg qkr58E-1 qkr58E-2 qkr58E-3
qless qua r r-l r2d2 Rab10 Rab11 Rab14 Rab19 Rab2 Rab23 Rab26 Rab30 Rab32 Rab39 Rab5 Rab8 Rab9 RabGGTb RabX1 RabX6 Rac2 Rack1 Rad1 Rad51D
Rad60 Raf RAF2 RagA-B RagC-D Rala RalGPS Ran Ranbp21 RanBPM ranshi Rap1 raptor ras Ras85D RasGAP1 raskol RASSF8 Rat1 rau Ravus Rb97D Rbbp5 Rbcn-3B Rbf
Rbfox1 Rbm13 Rbp1-like Rbp6 Rbp9 Rcc1 Rcd-1 Rcd-1r Rcd1 Rcd4 Rcd5 Rchy1 rdgA rdgB rdgBbeta rdgC rdog rdx RecQ5 ReepA ReepB Reepl1 ref(2)P REG regucalcin
Rel Rep Reph repo Reps rept REPTOR REPTOR-BP Ret retinin retm Rfk Rfx Rga Rgl Rh5 Rhau rho-4 rho-6 Rho1 RhoBTB RhoGAP18B RhoGAP71E RhoGAP92B RhoGAP93B
RhoGAPp190 RhoGDI RhoGEF2 RhoGEF4 RhoL rib Ric Rich rictor Rift Rilpl Rim2 rin Rint1 RIOK1 RIOK2 Rip11 Ripalpha Rlb1 Rm62 RN-tre RNaseZ Rnf11 RNF220 rnh1
RnpS1 RnrS ro robo1 robo2 rod Roe1 roh Rok roq Rox8 RPA1 Rpe Rph Rpi RpL10Aa RpL13 RpL13A RpL14 RpL17 RpL18A RpL22 RpL23 RpL23A RpL24-like
RpL26 RpL28 RpL3 RpL30 RpL32 RpL34a RpL34b RpL36 RpL36A RpL37-2 RpL41 RpL7 RpL7-like RpL7A RpL8 RpL9 RpLP0-like RpLP2 Rpn12R Rpn2 Rpn8 Rpn9 Rpp14a Rpp20 Rpp21
Rpp25 rpr RpS11 RpS13 RpS14a RpS14b RpS16 RpS19a RpS2 RpS20 RpS21 RpS23 RpS26 RpS27 RpS28a RpS28b RpS3 RpS30 RpS5a RpS5b RpS6 RpS8 Rpt3 Rpt4 Rpt6
Rrp4 Rrp40 Rrp42 Rrp47 Rrp5 Rrp6 Rs1 Rsf1 Rsph1 Rsph4a Rsph9 rst rt Rtc1 Rtca Rtel1 Rtf1 RtGEF Rtnl1 Rtnl2 rtv Rubicon rudhira rump run
rut Rx ry RyR S S6k S6KL sad sala salm Sam-S SamDC sand sano Sap130 Sap47 Sardh sas Sas-6 sav sax Saysd1 sba Sbat Sbds
sc SC35 sca Scamp SCAP scat SCCRO4 scf Scgalpha Scgdelta schlank scny SCOT Scr scra scrib Scsalpha1 Scsalpha2 scw scyl sd SdhAL SdhC sdk sdt
Sec16 Sec23 Sec3 Sec5 Sec61alpha Sec63 Sec8 SecS Seipin SelG SelR Sema1a Sema1b Sema2a senju sens-2 Septin2 Septin5 seq Ser Serinc SerRS sesB Set Set8
Setd3 SF1 SF2 Sf3a2 Sf3b1 Sf3b3 Sf3b6 sfl Sfmbt Sfp70A4 Sfxn2 Sgf11 sgg sgl sgll Sgsh Sh3beta SH3PX1 sha Shal shams Shc shep shg shn
shot Shrm shv sicily sick SIDL SIFa SIFaR sigmar Sik3 sima simj Sin1 Sin3A sing sip3 Sirt1 Sirt2 Sirt4 Sirt6 Sirup sisA siz skd SKIP
skl Skp2 SkpA sktl sky sl slam Slbp Sld5 sle slgA Slh slif Slik slim Slimp Slip1 sll slmb slmo SLO2 sloth1 sloth2 slou slp1
slp2 Slu7 slv slx1 sm smal smash SmB SMC6 SmD1 SmD3 SmE Smg5 smid smo Smox Smr Sms SMSr Smu1 Smurf Smyd4-1 Smyd5 SmydA-1 SmydA-3
sn snama Snapin SNCF SNF4Agamma sni sno SNRPG sns Snx16 Snx17 Snx3 snz so sob Sobp Socs16D Socs36E sofe sog sol Son sosie sotv Sox102F
Sox14 Sox21b SoxN Sp1 SP1029 SP1173 SP2353 SPARC spas Spase22-23 spaw Spc105R spdi spdo SpdS Spec2 spen spg spi spict spin spir Spn spn-B Spn28Dc
Spn42Da Spn88Eb spo SPoCk spoon Spp SppL Spred spri sprt Sps1 Spt Spt-I Spt5 Spt6 Spt7 sqd sqh sqz sr Sr-CII Src64B srl sro srp
Srp54 Srp54k Srp72 Srp9 SrpRbeta Srrm1 Srrm234 srw Srx Sry-alpha Sry-beta Sry-delta ss Ssadh Ssb-c31a Ssdp ssh Ssl1 Ssl2 ssp2 ssp3 SsRbeta sstn Ssu72 sta
Stat92E stau stc stck step stet stg sti Stim Stip1 stl Stoml2 Strn-Mlck Stt3A stumps stwl stx sty Su(dx) Su(H) su(sable) Su(Tpl) Su(var)2-10 Su(var)205 Su(var)3-7
Su(z)12 Su(z)2 subdued sug Sugb Sumo Sur-8 Surf4 Surf6 sut1 Suv3 Svil Svip svp svr sw swa sws Sws1 Syb syd Sym Syn2 Synd Syngr
Synj Syp Syt4 Syx13 Syx16 Syx1A Syx8 T48 Tab2 tacc Taf10 Taf10b Taf13 TAF1B TAF1C-like Taf2 Taf3 Taf4 Taf6 Taf8 tai Tailor Takl1 Takl2 tal-1A
tal-2A tal-3A tal-AA Taldo Tango10 Tango14 Tango5 Tango6 Tango8 tank Tao tap Tap42 tara Targ1 Targ3 Task6 Tasp1 Taz tbc TBC1D23 Tbc1d8-9 Tbcd Tbh tbrd-2
Tcs4 Tctp Tdg Tdrd3 tefu Teh2 temp Ten-m term tex tey TfAP-2 TfIIA-L TfIIB TfIIFalpha TfIIS Tgs1 THADA tHMG1 Thor ThrRS ths Tim10 Tim17b2 Tim8
Tim9a tio Tip60 tipE Tis11 Tk tko tkv Tl tld tll Tm1 TM9SF2 TM9SF3 Tmem131 Tmem214 TMEM216 Tmem43 Tmep Tmhs tmod Tmtc3 Tmtc4 tna Tnks
Tnpo Tnpo-SR toc toe tok Toll-6 Toll-7 Tollo Tom Tomosyn Top1 Top3alpha Top3beta Topors Torsin tou toy TP53INP Tpi TppII Tpr2 Tpst Tpt tra2 Traf-like
Traf4 Traf6 tral TRAM Trap1 trbd trbl Tre1 trem Trf4-1 trh trio Trl Trmt6 trn Trp1 Trpm TrpRS TrpRS-m trr Trs23 Trs31 trsn trx Trx2
Trxr1 Trxr2 Tsen15 Tsen34 Tsf2 tsg tsh tsl Tsp26A Tsp29Fb Tsp2A Tsp39D Tsp3A Tsp42Ea Tsp42Ed Tsp42Ee Tsp42Ef Tsp42Ek Tsp5D Tsp66A Tsp86D Tsp96F Tsp97E tsr Tsr1
tsu Ttc19 Ttc7 Tti1 ttk TTLL4A TTLL4B ttm50 ttv tty tub Tudor-SN tum tup tutl TwdlE TwdlL TwdlN tweek twi twin twz tx Txl tyf
TyrRS U2af38 U2af50 U4-U6-60K Uba1 Uba3 Uba4 Uba5 Ubc10 Ubc6 Ubc87F UbcE2H UbcE2M Ube3a Ubi-p5E Ubi-p63E ubl UBL3 Ublcp1 Ubqn Ubr1 Ubr3 Uch-L5 Uck Ucp4A
Ucp4B Ucp4C Uev1A Ufc1 Ufd1 Ufd4 Ufl1 UGP Ugt302C1 Ugt316A1 Ugt317A1 Ugt35D1 Ugt36A1 Ugt37B1 Ugt49B2 uif UK114 Ulp1 unc unc-104 Unc-115a unc-119 unc-4 unc-5 Unc50
unc79 unk unpg up upd1 upd2 Upf2 upSET UQCR-C1 UQCR-C2 Urod Use1 ush usp Usp1 Usp10 Usp15-31 Usp16-45 Usp2 Usp30 Usp47 Usp5 Utx uzip Vajk1
Vang Vap33 Vav veil VepD vers vg Vha100-2 Vha14-1 Vha16-1 Vha16-3 Vha55 VhaAC45 VhaAC45RP VhaM9.7-b VhaM9.7-d VhaPPA1-1 VhaPPA1-2 Vhl vig vih vimar vir vito Vkor
Vlet vls Vm26Aa Vml vn vnc vnd Vps11 Vps13 Vps13B Vps24 Vps28 Vps33B Vps36 Vps4 Vps45 Vps50 Vps53 Vps8 vri Vrp1 vsg Vsx1 Vsx2 Vtld
vvl wac wake wal wam wap wapl wash wat waw wb Wbp2 wcy wda wdb wde wdn wdp Wdr33 Wdr37 wech Wee1 wfs1 whd wls
Wnt2 Wnt4 Wnt5 wntD woc wol wrd Wsck wts wuho wun wun2 X11L x16 Xe7 xit Xpac Xpc Xrp1 yata yellow-e2 yellow-e3 yellow-k yem yki
Ykt6 YME1L Ype Ypel yps Ythdc1 Ythdf ytr z Z600 ZAP3 Zasp52 zen zen2 zfh1 zfh2 Zip71B Zip99C Zir Ziz zld Zmynd8 Zn72D ZnT41F ZnT63C
ZnT77C zpg Zpr1 Zw10 Zwilch

Targets from modENCODE-24-JAN-11,REDfly-18-JAN-11 (5):
rho Ubx tin sna sim
